Participants:
- 1-(9Z-octadecenoyl)-sn-glycero-3-phosphoethanolamine [1-oleoyl-sn-glycero-3-phosphoethanolamine zwitterion]: CHEBI:74971; formula C23H46NO7P, charge 0; SMILES CCCCCCCC/C=C\CCCCCCCC(=O)OC[C@@H](O)COP(=O)([O-])OCC[NH3+]
- H2O [water]: CHEBI:15377; formula H2O, charge 0; SMILES O
- 1-(9Z-octadecenoyl)-sn-glycero-3-phosphate [1-oleoyl-sn-glycero-3-phosphate(2−)]: CHEBI:74544; formula C21H39O7P, charge -2; SMILES CCCCCCCC/C=C\CCCCCCCC(=O)OC[C@@H](O)COP(=O)([O-])[O-]
- ethanolamine [ethanolaminium(1+)]: CHEBI:57603; formula C2H8NO, charge 1; SMILES [NH3+]CCO
- H(+) [hydron]: CHEBI:15378; formula H, charge 1; SMILES [H+]
Reaction SMILES (left to right): CCCCCCCC/C=C\CCCCCCCC(=O)OC[C@@H](O)COP(=O)([O-])OCC[NH3+].[H]O[H]>>CCCCCCCC/C=C\CCCCCCCC(=O)OC[C@@H](O)COP(=O)([O-])[O-].[NH3+]CCO.[H+]
Status: approved, chemically balanced.

Enzymes curated in Swiss-Prot (4 proteins, 4 organisms):
- Rattus norvegicus (Rat): Enpp2, Autotaxin (Q64610; physiological direction left-to-right; experimental; PMID:12354767)
- Bos taurus (Bovine): ENPP2, Autotaxin (A1A4K5; physiological direction left-to-right; by similarity)
- Homo sapiens (Human): ENPP2, Autotaxin (Q13822; physiological direction left-to-right; by similarity)
- Mus musculus (Mouse): Enpp2, Autotaxin (Q9R1E6; physiological direction left-to-right; by similarity)

Literature: PMID:12354767

These participants make up RHEA:38927: 1-(9Z-octadecenoyl)-sn-glycero-3-phosphoethanolamine + H2O = 1-(9Z-octadecenoyl)-sn-glycero-3-phosphate + ethanolamine + H(+)
Specific form of: a 1-acyl-sn-glycero-3-phosphoethanolamine + H2O = a 1-acyl-sn-glycero-3-phosphate + ethanolamine + H(+) (RHEA:39003)
